2-phenylethanol (cpd03481) in ModelSEED biochemistry

formula C8H10O, charge 0, mass 122.0; SMILES OCCc1ccccc1; InChIKey WRMNZCZEMHIOCP-UHFFFAOYSA-N

Synonyms: 2-Hydroxyethylbenzene; 2-PEA; 2-PHENYL-ETHANOL; Benzeneethanol; Benzylmethanol; Phenethyl alcohol; Phenylethyl alcohol; benzeneethanol

KEGG C05853; MetaCyc CPD-7035; ChEBI 49000; BiGG 2phetoh

Formed in:
- 2-phenylethanol [outside] <=> 2-phenylethanol [inside] (rxn13196)
- NADPH + H+ + alpha-Tolualdehyde <=> NADP + 2-phenylethanol (rxn13226, EC 1.1.1.-)
- H2O + Phenethyl acetate => Acetate + H+ + 2-phenylethanol (rxn41874)
- H2O + 2-phenylethyl 6-O-beta-D-xylopyranosyl-beta-D-glucopyranoside <=> 2-phenylethanol + beta-Primeverose (rxn46204)
- H2O + 2-phenylethyl beta-D-glucopyranoside <=> D-Glucose + 2-phenylethanol (rxn47265)
Consumed in:
- NAD + 2-phenylethanol <=> NADH + H+ + alpha-Tolualdehyde (rxn01902, EC 1.1.1.1, 1.1.1.90)
- Acetyl-CoA + 2-phenylethanol <=> CoA + Phenethyl acetate (rxn13371, EC 2.3.1.224, 2.3.1.84)
- Benzoyl-CoA + 2-phenylethanol <=> CoA + 2-phenylethyl benzoate (rxn21590)
- UDP-glucose + 2-phenylethanol <=> UDP + H+ + 2-phenylethyl beta-D-glucopyranoside (rxn48549)
- 2-phenylethanol + 2 Cytochromes-C-Oxidized <=> 2 H+ + alpha-Tolualdehyde + 2 Cytochromes-C-Reduced (rxn58844)